Pathway figure: Adding Some “Splice” to Stress Eating: Autophagy, ESCRT and Alternative Splicing Orchestrate the Cellular Stress Response
Paper: Adding Some “Splice” to Stress Eating: Autophagy, ESCRT and Alternative Splicing Orchestrate the Cellular Stress Response. Elias Habib, et al. Genes (Basel). 2021 Aug;12(8):1196. PMC8393842, F3
Possible Homo sapiens genes, matched automatically to the figure's text: CHMP4B

Caption: The co-localization of CHMP4B and ALIX is an essential regulatory event in the autophagic degradation of micronuclei. CHMP4 proteins are essential components of the MVB pathway where they interact with ESCRT-III to recruit the ALG-2 interacting protein (ALIX). CHMP4B shows the greatest binding affinity towards ALIX. CHMP4B plays an essential role in the recycling of micronuclei (MN), which is dependent upon its recruitment and interaction with ALIX at the endosome. CHMP4B localizes to micronuclei in the lens of the eye to facilitate autophagic degradation and prevent cataract formation. The D129V mutation in CHMP4B is linked to cataract formation likely as a result of a blocked interaction between CHMP4B and ALIX, which leads to decreased autophagic degradation of MVB cargo and accumulation of micronuclei.
